# MYD88
Type: protein
Organism: Homo sapiens
Identifier: Q99836
Protein name: Myeloid differentiation primary response protein MyD88

Curated causal relations that act on it:
1. IL1R1 (Interleukin-1 receptor type 1) up-regulates the activity of MYD88 by binding.
  Evidence (PMID 10217414; Homo sapiens, EL-4 cell): Interleukin-1 (il-1) stimulates the association of the il-1 receptor-associated protein kinase (irak) with the heterodimer of il-iri and il-iracp via the adapter protein myd88.
2. IL1RL1 (Interleukin-1 receptor-like 1) up-regulates the activity of MYD88 by binding.
  Evidence (PMID 16286016; Homo sapiens, HEK-293 cell): As shown in Figure 3D, MyD88, IRAK, IRAK4, and TRAF6 are all recruited to ST2 upon IL-33 stimulation.
3. TIRAP (Toll/interleukin-1 receptor domain-containing adapter protein) up-regulates the activity of MYD88 by binding.
  Evidence (PMID 11544529; Homo sapiens): Here we describe a protein, Mal (MyD88-adapter-like), which joins MyD88 as a cytoplasmic TlR-domain-containing protein in the human genome. Mal activates NF-_B, Jun amino-terminal kinase and extracellular signal-regulated kinase-1 and -2.
  Evidence (PMID 25948473; Homo sapiens): Stimulation of Toll-like receptor (TLR) 4 leads to the activation of both MyD88-dependent and MyD88-independent pathways through the recruitment of adaptors TIRAP/MyD88 and TRIF/TRAM, respectively.
4. TLR2 (Toll-like receptor 2) up-regulates the activity of MYD88 by binding.
  Evidence (PMID 22664090; Mus musculus): To initiate the innate immune response, Toll-like receptors (TLRs) associate with cytoplasmic adaptor proteins through TIR (Toll/interleukin-1 receptor) domain interactions. The four principal signaling adaptor proteins include MyD88, MAL, TRIF and TRAM, and the fifth protein SARM, involved in negative regulation of TLR pathways, is usually considered a part of the TIR domain-containing adaptor protein group
5. TLR4 (Toll-like receptor 4) up-regulates the activity of MYD88 by binding.
  Evidence (PMID 22664090; Mus musculus): To initiate the innate immune response, Toll-like receptors (TLRs) associate with cytoplasmic adaptor proteins through TIR (Toll/interleukin-1 receptor) domain interactions. The four principal signaling adaptor proteins include MyD88, MAL, TRIF and TRAM, and the fifth protein SARM, involved in negative regulation of TLR pathways, is usually considered a part of the TIR domain-containing adaptor protein group
6. TLR9 (Toll-like receptor 9) up-regulates the activity of MYD88 by binding.
  Evidence (PMID 22664090; Mus musculus): To initiate the innate immune response, Toll-like receptors (TLRs) associate with cytoplasmic adaptor proteins through TIR (Toll/interleukin-1 receptor) domain interactions. The four principal signaling adaptor proteins include MyD88, MAL, TRIF and TRAM, and the fifth protein SARM, involved in negative regulation of TLR pathways, is usually considered a part of the TIR domain-containing adaptor protein group
7. TLRs (protein family: TLR4, TLR3, TLR5, TLR2, TLR1, TLR10, TLR9, TLR8, TLR7, TLR6) up-regulates the activity of MYD88 by binding.
  Evidence (PMID 22664090; Mus musculus): To initiate the innate immune response, Toll-like receptors (TLRs) associate with cytoplasmic adaptor proteins through TIR (Toll/interleukin-1 receptor) domain interactions. The four principal signaling adaptor proteins include MyD88, MAL, TRIF and TRAM, and the fifth protein SARM, involved in negative regulation of TLR pathways, is usually considered a part of the TIR domain-containing adaptor protein group
8. SRC (Proto-oncogene tyrosine-protein kinase Src) up-regulates the activity of MYD88 by phosphorylation at Tyr58 (AEEMDFEyLEIRQLE).
  Evidence (PMID 35003083; Homo sapiens): Because MyD88 was phosphorylated at the tyrosine 58 residue in hemi-ITAM by LPS ( xref ), whether Src phosphorylates MyD88 at the tyrosine 58 residue was examined further, and MyD88 was phosphorylated by Src at Y58 ( xref ). Src activates MyD88 by phosphorylation at Y58 via the Src kinase domain.